Type: protein
Organism: Homo sapiens

Curated causal relations that act on it:
PTEN (Phosphatidylinositol 3,4,5-trisphosphate 3-phosphatase and dual-specificity protein phosphatase PTEN) increases the expression of [this protein] by transcriptional regulation (indirect).
  Evidence (PMID 11494141; Homo sapiens): Defects in PTEN, a tumor suppressor, have been found in cancers arising in a variety of human tissues. To elucidate the tumor-suppressive function of this gene, we have been analysing expression profiles of cancer cells after introduction of exogenous PTEN. Those experiments identified 99 candidate genes that were transcriptionally transactivated. Among them, we report here the further analyses of eight genes, [this protein]/Krox-20, BPOZ, APS, HCLS1/HS1, DUSP1/MKP1, NDRG1/Drg1/RTP, NFIL3/E4BP4, and a novel gene (PINK1, PTEN-induced putative kinase).

SPI1 (Transcription factor PU.1) increases the expression of [this protein] by transcriptional regulation (indirect).
  Evidence (PMID 16923394; Mus musculus): PU.1 Induces Egr-2 and Nab-2, which Repress Neutrophil Genes during Macrophage Differentiation

GFI1 (Zinc finger protein Gfi-1) represses the expression of [this protein] by transcriptional regulation (indirect).
  Evidence (PMID 16923394; Mus musculus): Importantly, overexpression of Gfi-1 in these cells resulted in the attenuation of both Egr-1 and Egr-2 expression, but not Nab-2.

NAB2 (NGFI-A-binding protein 2) represses the expression of [this protein] by transcriptional regulation (indirect).
  Evidence (PMID 20506119; Homo sapiens, epithelial cell): Our results suggest that in many cells of neuroectodermal and epithelial origin EGR1, [this protein], and EGR3 activate NAB2 transcription which is in turn repressed by NAB2, thus establishing a negative feedback loop.

WWP2 (NEDD4-like E3 ubiquitin-protein ligase WWP2) down-regulates the quantity of [this protein] by ubiquitination.
  Evidence (PMID 19651900; Homo sapiens, HEK-293 cell): The HECT-type E3 ubiquitin ligase AIP2 inhibits activation-induced T-cell death by catalyzing [this protein] ubiquitination AIP2 interacts with and promotes ubiquitin-mediated degradation of [this protein], a zinc finger transcription factor that has been found to regulate Fas ligand (FasL) expression during activation-induced T-cell death.

Regulated entity: EGR2
Identifier: P11161
Protein name: E3 SUMO-protein ligase EGR2